# transforming growth factor, beta receptor III
KEGG ortholog K05843
Symbol: TGFBR3

Functional classification
- KEGG Orthology (KO) > Brite Hierarchies > Protein families: signaling and cellular processes > Proteoglycans
- Proteoglycans > Cell surface proteoglycans > Others

Genes in model organisms
- Homo sapiens (human): TGFBR3
- Mus musculus (house mouse): Tgfbr3
- Rattus norvegicus (rat): Tgfbr3
- Danio rerio (zebrafish): tgfbr3

Cross-references
- GO: 0070123

References
- Finger EC et al. Endocytosis of the type III transforming growth factor-beta (TGF-beta) receptor through the clathrin-independent/lipid raft pathway regulates TGF-beta signaling and receptor down-regulation. J Biol Chem 283:34808-18 (2008) doi:10.1074/jbc.M804741200
